# Scopolia extract and tannic acid (JP18)
KEGG drug D04709
Also called: Scopolia extract and tannic acid (TN)

[Properties]
* Component: Scopolia extract, Tannic acid

[Efficacy]
* Hemorrhoid agent

[Classification]
* Classification of Japanese OTC drugs > Agents for  urogenital organs and anus > 30 Hemorrhoid drugs for external use
* Risk category of Japanese OTC drugs > Third-class OTC drugs > Inorganic and organic chemicals > Scopolia extract and tannic acid suppositories
* Drugs listed in the Japanese Pharmacopoeia > Crude drugs

[Cross-references]
* PubChem: 17398146
